Bis(5'-adenosyl) pentaphosphate (cpd02511) in ModelSEED biochemistry

formula C20H24N10O22P5, charge -5, mass 911.0; SMILES Nc1ncnc2c1ncn2[C@@H]1O[C@H](COP(=O)([O-])OP(=O)([O-])OP(=O)([O-])OP(=O)([O-])OP(=O)([O-])OC[C@H]2O[C@@H](n3cnc4c(N)ncnc43)[C@H](O)[C@@H]2O)[C@@H](O)[C@H]1O; InChIKey OIMACDRJUANHTJ-XPWFQUROSA-I

Synonyms: 5',5'''-diadenosine pentaphosphate; P1,P5-bis(5'-adenosyl) pentaphosphate; P1,P5-di(adenosine-5')-pentaphosphate; Ap5A; P(1),P(5)-bis(5'-adenosyl) pentaphosphate; P(1),P(5)-di(adenosine-5')-pentaphosphate(5-); P(1),P(5)-di(adenosine-5'-)pentaphosphate; P(1),P(5)-di(adenosine-5'-)pentaphosphate(5-)

KEGG C04058; MetaCyc CPD0-1137; ChEBI 62041; BiGG ap5a

Consumed in:
- H2O + Bis(5'-adenosyl) pentaphosphate => ATP + ADP + 2 H+ (rxn08137, EC 3.6.1.61)
- H2O + Bis(5'-adenosyl) pentaphosphate => AMP + 2 H+ + Adenosine tetraphosphate (rxn16720, EC 3.6.1.60)